Pathway: XMP biosynthesis via salvage pathway
Organism: Brevibacillus brevis (strain 47 / JCM 6285 / NBRC 100599)

Class: Purine metabolism

Sub-pathway: XMP from xanthine
Step 1 of 1: Xanthine phosphoribosyltransferase, gene xpt (BBR47_44140), UniProt C0ZJ16, EC 2.4.2.22
  XMP + diphosphate = xanthine + 5-phospho-alpha-D-ribose 1-diphosphate [RHEA:10800]
  Location: Cytoplasm
  Evidence for the pathway: by sequence model
